# Bacterioruberin
KEGG compound C22349
Also called: psi,psi-Carotene, 3,3',4,4'-tetradehydro-1,1',2,2'-tetrahydro-1,1'-dihydroxy-2,2'-bis(3-hydroxy-3-methylbutyl)-, (2S,2'S)-

[Properties]
* Formula: C50H76O4
* Exact mass: 740.5744
* Mol weight: 741.13

[Reactions]
* Bacterioruberin <=> Bisanhydrobacterioruberin + 2 H2O (R12710, EC 4.2.1.161)
* Bacterioruberin <=> Monoanhydrobacterioruberin + H2O (R12711, EC 4.2.1.161)

[Pathways]
* Carotenoid biosynthesis (map00906)
* Metabolic pathways (map01100)
* Biosynthesis of secondary metabolites (map01110)

[Modules]
* Bacterioruberin biosynthesis, archaea, lycopene => bacterioruberin (M01041)

[Classification]
* Lipids > PR  Prenol lipids > PR01 Isoprenoids > PR0108 Polyterpenes
* Secondary metabolites in pathway maps [br08011.html] > Biosynthetic pathways and modules of secondary metabolites

[Cross-references]
* CAS: 32719-43-0
* PubChem: 497619709
* LIPIDMAPS: LMPR01080032
